Signed pathway graph from Reactome. Organism: Homo sapiens.

- ATP activates or gives rise to (+) activated RAF complex; ADP
- RAS:RAF is a complex of p21 RAS:GTP, phospho-RAF:14-3-3
- YWHAB is released or formed from p21 RAS:GTP, phospho-RAF:14-3-3
- RAS:RAF:14-3-3 is a complex of YWHAB, RAS:RAF
- RAS:RAF:14-3-3 activates or gives rise to (+) activated RAF complex; ADP

Genes (1): YWHAB

Pathway: RAF activation